A human signalling or metabolic network element (an asterisk marks a variant)

Definition:
ENG -> ((BMPR2,ACVR2A)+ACVRL1)

Steps:
1) ENG activates ((BMPR2,ACVR2A)+ACVRL1) ((BMPR2, ACVR2A)+ACVRL1).

Genes:
  ENG; endoglin (GeneID 2022)
  BMPR2; bone morphogenetic protein receptor type 2 (GeneID 659)
  ACVR2A; activin A receptor type 2A (GeneID 92)
  ACVRL1; activin A receptor like type 1 (GeneID 94)

Name of this network: BMP9/10 signaling pathway, BMP9/10 coreceptor
KEGG network element N01462, Homo sapiens
Type: Reference

Network maps:
  TGFB signaling (nt06507)

Pathways:
  TGF-beta signaling pathway (hsa04350)

References:
  Bernabeu C et al. Potential Second-Hits in Hereditary Hemorrhagic Telangiectasia. J Clin Med 9:E3571 (2020) doi:10.3390/jcm9113571
  Zhang Y and Yang X. The Roles of TGF-beta Signaling in Cerebrovascular Diseases. Front Cell Dev Biol 8:567682 (2020) doi:10.3389/fcell.2020.567682
